Regulon: MatA regulon
Organism: Escherichia coli K-12 MG1655
Source: RegulonDB 14.5
Regulator type: transcription factor
Targets: 9 genes (2 activated, 7 repressed, 0 both)
Site symmetry: inverted-repeat
MatA is a LuxR-type transcription factor that is directly involved, as a positive regulator acting at transcriptional and posttranscriptional levels, in the expression of the mat operon in meningitis isolate strain IHE 3034 (T. A. Lehti, P. Bauchart, M. Kukkonen, U. Dobrindt, T. K. Korhonen, B. Westerlund-Wikström, unpublished results) . On the other hand, MatA controls the expression of the flhDC operon, with higher affinity to flhDp, repressing flagellum biosynthesis, motility, and taxis . The opposite regulatory actions of MatA on mat and on flhDC promoters advance the adaptation of E. coli from a planktonic to an adhesive lifestyle . MatA binds more weakly to pfliA and to pfliC, and their levels are equal to those observed for matB . MatA exerts a dual regulatory function on the choice of planktonic/sessile lifestyle and further supports the presence of antagonistic control of attachment and motility.
Encoded by: matA
Also called: EcpR; YkgK; MatA
Active forms: MatA

Regulated transcription units and genes:
- flhDC (promoter flhDp, sigma70): flhD, DNA-binding transcriptional dual regulator FlhD; flhC, DNA-binding transcriptional dual regulator FlhC
    repressor; strong evidence (binding of purified proteins; gene expression analysis). PMID 22422754
- flhDC (promoter flhDp2, sigma54): flhD, DNA-binding transcriptional dual regulator FlhD; flhC, DNA-binding transcriptional dual regulator FlhC
    repressor; strong evidence (binding of purified proteins; gene expression analysis). PMID 22422754
- ecpA (promoter ecpAp, sigma70): ecpA, common pilus major subunit
    activator; strong evidence (binding of purified proteins). PMID 22422754
- ecpR (promoter ecpRp, sigma24): matA, DNA-binding transcriptional dual regulator MatA
    activator; strong evidence (binding of purified proteins). PMID 22422754
- fliAZY (promoter fliAp1, sigma70): fliA, RNA polymerase sigma factor FliA; fliZ, DNA-binding transcriptional regulator FliZ; tcyJ, cystine ABC transporter periplasmic binding protein
    repressor; strong evidence (binding of purified proteins). PMID 22422754
- fliCX (promoter fliCp, sigma28): fliC, flagellar filament structural protein; fliX, small RNA FliX
    repressor; strong evidence (binding of purified proteins). PMID 22422754
